Type: protein
Organism: Homo sapiens

Curated causal relations that act on it:
1. PTK2 (Focal adhesion kinase 1) up-regulates the activity of [this protein] by binding.
  Evidence (PMID 15688067; Homo sapiens): Focal adhesion kinase (FAK) is activated by growth factors and integrins during migration, and functions as a receptor-proximal regulator of cell motility. At contacts between cells and the extracellular matrix, FAK functions as an adaptor protein to recruit other focal contact proteins or their regulators, which affects the assembly or disassembly of focal contacts. Whereas it was first hypothesized that FAK might bind directly to the cytoplasmic tails of integrins, accumulated evidence supports an indirect association of FAK with integrins through binding to integrin-associated proteins such as paxillin and talin.
2. CDK5 (Cyclin-dependent kinase 5) up-regulates [this protein] by phosphorylation at Ser425 (TMLEDSVsPKKSTVL).
  Evidence (PMID 19363486; Homo sapiens): Cdk5 phosphorylated talin head at ser 425, inhibiting its binding to smurf1, thus preventing talin head ubiquitylation and degradation.

Regulated entity: TLN1
Identifier: Q9Y490
Protein name: Talin-1